Advances in the Study of Non-Coding RNA in the Signaling Pathway of Pulmonary Fibrosis
Advances in the Study of Non-Coding RNA in the Signaling Pathway of Pulmonary Fibrosis. Dengyun Pan, et al. Int J Gen Med. 2024;17:1419-1431. PMC11016256, F4

A diagram summarizes the targets of the miRNAs mentioned in this paper in different signaling pathways.

Possible Homo sapiens genes, matched automatically to the figure's text: ITGA6, PTEN, HMGA2, SMAD3, SMO, OGN, HMGB1
